DPT (Homo sapiens): relations recorded in Comparative Toxicogenomics Database
Pathway Commons computed the links between genes from records about chemicals. Many just mean that two genes share a chemical or a treatment in the cited papers.

DPT has its expression controlled by INS [PMID 28628672].
DPT is affected by 2,2',5,5'-tetrachlorobiphenyl [PMID 36804509]; 3-isobutyl-1-methyl-7H-xanthine [PMID 28628672]; 4,4'-sulfonyldiphenol [PMID 27685785]; Arsenic [PMID 25304211]; CGP 52608 [PMID 28238834]; Vitamin E [PMID 19244175]; all-trans-retinoic acid [PMID 23724009]; benzo[a]pyrene [PMID 27901495]; benzo[e]pyrene [PMID 30157460]; bisphenol A [PMID 25181051, 27685785]; calcitriol [PMID 26485663]; dexamethasone [PMID 28628672]; entinostat [PMID 27188386]; ethylbenzene [PMID 26018793]; folic acid [PMID 17320366]; indometacin [PMID 28628672]; methapyrilene [PMID 30157460]; nickel atom [PMID 24768652, 25583101]; testosterone enanthate [PMID 17440010]; toluene [PMID 26018793]; valproic acid [PMID 27188386]; xylene [PMID 26018793].
DPT is in a complex with RORA.